Kinetic measurements of one enzymatic reaction
Cochlearia officinalis: With NAD(+) or NADP(+) as acceptor (EC 1.1.1), TR (A7DY56). Source: Substrate flexibility and reaction specificity of tropinone reductase-like short-chain dehydrogenases (PMID 24583623).
  - forward direction; recombinant; pH 9.5, 30 °C; Km((-)-Borneol) 0.0001262 ± 7.7e-06 M, kcat 0.09 ± 0.001 s^-1, concentration((-)-Borneol) 1e-05 to 0.005 M, kcat/Km((-)-Borneol) 710 M^-1 s^-1, concentration(NADP+) 0.0002 M

Reaction: NADP+ + (-)-Borneol <-> H+ + NADPH + (-)-Camphor (SABIO-RK)